Reaction: (3R,4R)-7,2'-Dihydroxy-4'-methoxyisoflavanol <-> H2O + (-)-Medicarpin (SABIO-RK)

Glycyrrhiza echinata: pterocarpan synthase (EC 4.2.1.139), PTS1 (A0A1V1FH01). Source: The Missing Link in Leguminous Pterocarpan Biosynthesis is a Dirigent Domain-Containing Protein with Isoflavanol Dehydratase Activity (PMID 28394400).
  (3R,4R)-7,2'-Dihydroxy-4'-methoxyisoflavanol => (-)-Medicarpin + H2O; rate law Michaelis-Menten; recombinant; 30 °C; concentration((3R,4R)-7,2'-Dihydroxy-4'-methoxyisoflavanol) 2e-05 to 0.0005 M, kcat 590 s^-1, Km((3R,4R)-7,2'-Dihydroxy-4'-methoxyisoflavanol) 0.0002 M, Vmax 0.03333 mol s^-1 g^-1